# Voltage-gated potassium channel subunit beta-1 (gene KCNAB1, UniProt Q4PJK1, BMDBP02657)

Organism: Bos taurus
Type: enzyme
EC: 1.1.1.-
General function: Energy production and conversion
Specific function: Cytoplasmic potassium channel subunit that modulates the characteristics of the channel-forming alpha-subunits (By similarity). Modulates action potentials via its effect on the pore-forming alpha subunits (By similarity). Promotes expression of the pore-forming alpha subunits at the cell membrane, and thereby increases channel activity (By similarity). Mediates closure of delayed rectifier potassium channels by physically obstructing the pore via its N-terminal domain and increases the speed of channel closure for other family members (By similarity). Promotes the closure of KCNA1, KCNA2 and KCNA5 channels (By similarity). Accelerates KCNA4 channel closure (By similarity). Accelerates the closure of heteromeric channels formed by KCNA1 and KCNA4 (By similarity). Accelerates the closure of heteromeric channels formed by KCNA2, KCNA5 and KCNA6 (By similarity). Enhances KCNB1 and KCNB2 channel activity (By similarity). Binds NADPH; this is required for efficient down-regulation of potassium channel activity (By similarity). Has NADPH-dependent aldoketoreductase activity (By similarity). Oxidation of the bound NADPH strongly decreases N-type inactivation of potassium channel activity (By similarity).

## Associated metabolites
Potassium